MNXR108630: cypridina-luciferin:oxygen 2-oxidoreductase(decarboxylating)

Reaction: CO2 (MNXM13) + hn (MNXM162292) + oxidized Cypridina luciferin (MNXM4071) = Cypridina luciferin (MNXM3958) + O2 (MNXM735438)
Not balanced or not checked.
Compounds:
- CO2 (MNXM13; chebi:16526), CO2, charge 0, SMILES O=C=O
- hn (MNXM162292; keggC:C00205)
- oxidized Cypridina luciferin (MNXM4071; chebi:58059), C21H28N7O, charge 1, SMILES CC[C@H](C)C(=O)NC1=C(CCCNC(N)=[NH2+])N=C(C2=CNC3=C2C=CC=C3)C=N1
- Cypridina luciferin (MNXM3958; chebi:58006), C22H28N7O, charge 1, SMILES CC[C@H](C)C1=NC2=C(CCCNC(N)=[NH2+])NC(C3=CNC4=CC=CC=C43)=CN2C1=O
- O2 (MNXM735438; chebi:15379), O2, charge 0, SMILES O=O
EC numbers: 1.13.12.6 (Cypridina-luciferin 2-monooxygenase)

The same reaction in each source database:
- KEGG R04063 (cypridina-luciferin:oxygen 2-oxidoreductase(decarboxylating)): Cypridina luciferin + Oxygen <=> Oxidized Cypridina luciferin + hn + CO2
- ModelSEED rxn06571 (Cypridina-luciferin:oxygen 2-oxidoreductase(decarboxylating); Cypridina luciferase; Cypridina-luciferin 2-monooxygenase; Cypridina-luciferin:oxygen 2-oxidoreductase (decarboxylating); Cypridina-type luciferase; R04063; luciferase (Cypridina luciferin)): O2 + Cypridina luciferin = CO2 + Oxidized Cypridina luciferin + hn
